Causal activity model. Organism: Homo sapiens.

1. ubiquitin ligase complex scaffold activity, enabled by CUL5 (part of Cul5-RING ubiquitin ligase complex) [PMID 23897481, PMID 27910872]
   part of: proteasome-mediated ubiquitin-dependent protein catabolic process [PMID 27910872]
   directly positively regulates (+) step 2 (LRRC58 ubiquitin-like ligase-substrate adaptor activity) [PMID 38418882]
2. ubiquitin-like ligase-substrate adaptor activity, enabled by LRRC58 (part of Cul5-RING ubiquitin ligase complex) [PMID 40963025]
   input: CDO1 [PMID 40963025]
   part of: proteasome-mediated ubiquitin-dependent protein catabolic process [PMID 40963025]
   provides input for step 3 (RNF7 ubiquitin protein ligase activity) [PMID 29059170]
3. ubiquitin protein ligase activity, enabled by RNF7 (part of Cul5-RING ubiquitin ligase complex) [PMID 34518685]
   input: CDO1 [PMID 40963025]
   part of: proteasome-mediated ubiquitin-dependent protein catabolic process [PMID 31253590, PMID 31387940]
   directly negatively regulates (-) step 4 (CDO1 cysteine dioxygenase activity) [PMID 34518685]
4. cysteine dioxygenase activity, enabled by CDO1 [PMID 17135237]
   part of: L-cysteine catabolic process (part of taurine biosynthetic process) [PMID 40963025]

Gene products: CDO1, CUL5, LRRC58, RNF7

Model: LRRC58 is a negative regulator of taurine biosynthesis by mediating by mediating ubiquitination and degradation of CDO1 (Human).